Regulon: PhnF regulon
Species: Silicibacter pomeroyi DSS-3
Database: RegPrecise 3
Biological process: Phosphonate utilization
Regulator family: GntR/Others
Regulator locus tag: SPO0467
Regulog: PhnF - Rhodobacterales
Regulator type: Transcription factor
Regulation mode: repressor
Size: 8 genes in 2 operons
Method: comparative genomics reconstruction; positions are relative to the first gene's start codon

Regulated operons:
- phnF. Site: TTCACTATACAACTAGACAA at -76 (score 4.8). Genes: phnF (SPO0467): Transcriptional regulator for phosphonate utilization, GntR family.
- phnG-phnH-phnI-phnJ-phnK-phnL-phnN. Site: TTGTCTAGTTGTATAGTGAA at -47 (score 5.1). Genes: phnG (SPO0468): Methylphosphonate degradation complex, carbon-phosphorus lyase subunit PhnG; phnH (SPO0469): Methylphosphonate degradation complex, carbon-phosphorus lyase subunit PhnH; phnI (SPO0470): Methylphosphonate degradation complex, carbon-phosphorus lyase subunit PhnI; phnJ (SPO0471): Methylphosphonate degradation complex, carbon-phosphorus lyase subunit PhnJ; phnK (SPO0472): Methylphosphonate degradation complex, carbon-phosphorus lyase subunit PhnK; phnL (SPO0473): Methylphosphonate degradation complex, carbon-phosphorus lyase subunit PhnL; phnN (SPO0474): Ribose 1,5-bisphosphokinase activity (phosphoribosyl diphosphate forming).
